# Arylsulfatase A (ARSA, UniProt P15289)

Organism: Homo sapiens
EC: 3.1.6.8

## Reactions catalysed
3-O-Sulfogalactosylceramide (d18:1/18:0) + Water => Galactosylceramide (d18:1/18:0)  + Sulfate

## Function
Hydrolyzes cerebroside sulfate.